General view of the species-specific regulation of histone homeostasis
Coupling histone homeostasis to centromere integrity via the ubiquitin-proteasome system. Yuko Takayama, et al. Cell Div. 2010;5:18-18. PMC2910015, F4

General view of the species-specific regulation of histone homeostasis. In mammals (left) [], histone transcription is activated by NPAT (Nuclear protein, ataxia-telangiectasia locus) and SLBP is then bound to the 3' end of histone mRNA, by which it prevents degradation of mRNAs, resulting in synthesis of histone proteins. At the end of S phase, CDK1-cyclinA (cycA) phosphorylates SLBP to trigger its degradation, restraining further transcription of histone mRNAs. In fission yeast (middle) [], Ams2 activates histone transcription at G1/S phase. At the S/G2 phase, Ams2 is phosphorylated by DDK, leading to degradation via the SCFPof3-ubiquitin proteasome pathway. In budding yeast (left) [], excess histones are recognised and phosphorylated by Rad53. The histone-Rad53 complex is recognised by the Ubc4/5 (E2) and Tom1 (E3) and is polyubiquitylated. Histones with a polyubiquitin chain are degraded by the proteasome.

Automatic matches of the figure's words to Homo sapiens gene names (unchecked): NPAT, SLBP, CDK1, TOM1
